A KEGG ortholog group

Reactions catalysed:
* D-Glutamate + Acetyl-CoA <=> N-Acetyl-D-glutamate + CoA (R13096)

Pathways:
* D-Amino acid metabolism (map00470)

Functional classification:
* Enzymes > 2. Transferases > 2.3  Acyltransferases > 2.3.1  Transferring groups other than aminoacyl groups > 2.3.1.312  this ortholog

The ortholog described above: D-glutamate N-acetyltransferase
KEGG ortholog K26272
Symbol: dgcN
EC: 2.3.1.312

References:
* Yu Y et al. Novel D-glutamate catabolic pathway in marine Proteobacteria and halophilic archaea. ISME J 17:537-548 (2023) PMID:36690779
